Reaction: 3-oxo-24-(isopropanoyl)-cholest-4,24-dien-26-oyl-CoA (MNXM10077) + H(+) (MNXM1) + ADP (MNXM40333) + phosphate (MNXM9) = 3-oxo-24-ethyl-cholest-4,24-dien-26-oyl-CoA (MNXM10080) + hydrogencarbonate (MNXM1094693) + ATP (MNXM3)
Mass and charge balanced.
Compounds:
- 3-oxo-24-(isopropanoyl)-cholest-4,24-dien-26-oyl-CoA (MNXM10077; metacycM:CPD-13799), C51H73N7O20P3S, charge -5, SMILES C/C(C(=O)SCCNC(=O)CCNC(=O)[C@H](O)C(C)(C)COP(=O)([O-])OP(=O)([O-])OC[C@H]1O[C@@H](N2C=NC3=C2N=CN=C3N)[C@H](O)[C@@H]1OP(=O)([O-])[O-])=C(\CC[C@@H](C)[C@H]1CC[C@H]2[C@@H]3CCC4=CC(=O)CC[C@]4(C)[C@H]3CC[C@]12C)C(C)C(=O)[O-]
- H(+) (MNXM1; mnx:PROTON), H, charge 1, SMILES [H+]
- ADP (MNXM40333; chebi:456216), C10H12N5O10P2, charge -3, SMILES NC1=NC=NC2=C1N=CN2[C@@H]1O[C@H](COP(=O)([O-])OP(=O)([O-])[O-])[C@@H](O)[C@H]1O
- phosphate (MNXM9; chebi:43474), HO4P, charge -2, SMILES [H]OP(=O)([O-])[O-]
- 3-oxo-24-ethyl-cholest-4,24-dien-26-oyl-CoA (MNXM10080; metacycM:CPD-13797), C50H74N7O18P3S, charge -4, SMILES CC/C(CC[C@@H](C)[C@H]1CC[C@H]2[C@@H]3CCC4=CC(=O)CC[C@]4(C)[C@H]3CC[C@]12C)=C(/C)C(=O)SCCNC(=O)CCNC(=O)[C@H](O)C(C)(C)COP(=O)([O-])OP(=O)([O-])OC[C@H]1O[C@@H](N2C=NC3=C2N=CN=C3N)[C@H](O)[C@@H]1OP(=O)([O-])[O-]
- hydrogencarbonate (MNXM1094693; chebi:17544), CHO3, charge -1, SMILES [H]OC(=O)[O-]
- ATP (MNXM3; chebi:30616), C10H12N5O13P3, charge -4, SMILES NC1=NC=NC2=C1N=CN2[C@@H]1O[C@H](COP(=O)([O-])OP(=O)([O-])OP(=O)([O-])[O-])[C@@H](O)[C@H]1O

The same reaction in each source database:
- MetaCyc: 3-oxo-24-ethyl-cholest-4,24-dien-26-oyl-CoA + hydrogen carbonate + ATP => 3-oxo-24-(isopropanoyl)-cholest-4,24-dien-26-oyl-CoA + ADP + phosphate + H+
- ModelSEED: ATP + H2CO3 + 3-oxo-24-ethyl-cholest-4,24-dien-26-oyl-CoA = ADP + Phosphate + H+ + 3-oxo-24-(isopropanoyl)-cholest-4,24-dien-26-oyl-CoA

Names: 3-oxo-24-ethyl-cholest-4,24-dien-26-oyl-CoA carboxylase; RXN-12782.c
EC numbers: 6.4.1; 6.4.1.-
Source identifiers: MetaCyc RXN-12782, ModelSEED rxn23178
MetaNetX MNXR117748
